AMBP (alpha-1-microglobulin/bikunin precursor)
Signalling relations curated in SPIKE. Organism: Homo sapiens.

- Upstream: HNF4A regulates (effect not stated) AMBP by transcription regulation [Rouet 1995, PMID 7533900]
- Interacts with: CTSB [PMID 16364318]